Bergenin protects pancreatic beta cells against cytokine-induced apoptosis in INS-1E cells
Bergenin protects pancreatic beta cells against cytokine-induced apoptosis in INS-1E cells. Sajid Ali Rajput, et al. PLoS One. 2020;15(12):e0241349. PMC7751853, F6

Proinflammatory cytokines (IL-1β, INF-γ, and TNF-α) initiate a cascade of signaling pathways leading to beta cell apoptosis. These cytokines stimulate JAK-STAT, NFκB, and MAPK pathways, which later induce intrinsic apoptotic pathway in beta cells. IL-1β also induces nitric oxide (NO) production, which causes inhibition of electron transport chain, increase in ROS production, decrease in glucose oxidation rate resulting in reduced ATP generation, and insulin production. Bergenin protected pancreatic beta cells through multiple mechanisms simultaneously. Bergenin suppressed beta cell apoptosis by potentially influencing NF-κB, MAPK and JAK/STAT pathways (represented by blue dashed lines). This is evident from the inhibition of downstream effector molecules (caspse-3, NO, ROS, and apoptosis) targeted in cell-based assays (represented by red dashed lines). By inhibiting cytokine-induced NO production, bergenin was able to increase in cellular ATP levels, decreased ROS production, and increased insulin production.

Text mining of the figure suggests these Homo sapiens genes: IL1B, FADD, STAT1, JAK2
Text mining of the figure suggests these Mus musculus genes: oh, Fadd, Apk, Stat1, Jak2
